# yhfA to sndC operon

Organism: Bacillus subtilis 168
Source: SubtiWiki

Genes in order:
1. yhfA (BSU_10080): unknown
2. sndC (BSU_10070): N-acetylcysteine deacetylase
